RING1: innate immunity interactions
Curated in InnateDB. Organism: Homo sapiens.

- BMI1 interacts with RING1 (physical association). affinity chromatography technology, PMID 15386022; affinity chromatography technology, PMID 16751658; affinity chromatography technology, PMID 19636380; affinity chromatography technology, PMID 9199346; affinity chromatography technology, PMID 22325352; affinity chromatography technology, PMID 22897849; coimmunoprecipitation, epithelial cell, prostate gland, PMID 24457600; affinity chromatography technology, PMID 24457600; two hybrid, PMID 25416956
- RING1 interacts with RNF2 (physical association). affinity chromatography technology, PMID 15386022; affinity chromatography technology, PMID 22325352; anti bait coimmunoprecipitation, epithelial cell, prostate gland, PMID 24457600; affinity chromatography technology, PMID 24457600